# D-ribofuranose
Type: small molecule
Organism: Homo sapiens
Identifier: CHEBI:47013

Targets:
- D-ribofuranose (small molecule) up-regulates the quantity of D-ribofuranose 5-phosphate(2-) (small molecule) as its precursor. PMID 25749547